IL17 signaling
Organism: Homo sapiens. WikiPathways WP2112.
Classified as: interleukin-17 family mediated signaling pathway; cytokine mediated signaling pathway

Interleukin 17 is a family of cytokines that acts as potent mediators in delayed-type reactions by increasing chemokine production in various tissues to recruit monocytes and neutrophils to the site of inflammation, similar to Interferon gamma. IL-17 is produced by T-helper cells and is induced by IL-23 which results in destructive tissue damage in delayed-type reactions. Interleukin 17 as a family functions as proinflammatory cytokines that responds to the invasion of the immune system by extracellular pathogens. Interleukin 17 acts synergistically with tumor necrosis factor and interleukin-1.


Proteins on this pathway have targeted assays available via the CPTAC Assay Portal

Interactions (the order is not curated; it follows the arrows of the diagram):
1. IL17A binds IL17RA
2. IL17C binds IL17RE
3. IL17F binds IL17RA
4. IL17B binds IL17RB
5. IL25 binds IL17RB
6. IL17RC binds IL17RA
7. TRAF3IP2 -> TRAF6
8. TRAF3IP2 -> mRNA STABILITY (dashed line)
9. TRAF6 -> MAP3K7
10. TRAF6 -> IKBKG (dashed line)
11. TRAF6 -> (MAPK1, MAPK3) (dashed line)
12. TRAF6 -> MAPK1 (dashed line)
13. MAP3K7 catalyses MAP3K14
14. MAP3K7 -> IKBKB (dashed line)
15. MAP3K14 -> CEBPB [nucleus] (dashed line)
16. MAP3K14 -> NFkB (RELA, NFKB1) (dashed line)
17. IKBKB -> IKBKG (dashed line)
18. IKBKB -> NFKBIB (dashed line)
19. NFKBIB -| (RELA, NFKB1)
20. (RELA, NFKB1) is linked to INFLAMMATORY FACTORS
21. (RELA, NFKB1) -> HOST DEFENSE GENES (dashed line)
22. (MAPK1, MAPK3) -> INFLAMMATORY FACTORS (dashed line)
23. (MAPK1, MAPK3) -> SP1 [nucleus] (dashed line)
24. (MAPK1, MAPK3) -> CEBPB [nucleus] (dashed line)
25. (MAPK1, MAPK3) -> (RELA, NFKB1) (dashed line)
26. MAPK1 -> CEBPB [nucleus] (dashed line)
27. (JAK2, JAK1) -> PI3K (PIK3CA) (dashed line)
28. (JAK2, JAK1) -> STAT3 [nucleus] (dashed line)
29. PI3K (PIK3CA) -> AKT1 (dashed line)
30. AKT1 -> GSK3B (dashed line)
31. STAT3 [nucleus] is linked to INFLAMMATORY FACTORS
32. STAT3 [nucleus] -> HOST DEFENSE GENES (dashed line)
33. (MAP3K7, TRAF6, TRAF3IP2) -> NFkB (NFKB1, RELA) (dashed line)
34. (MAP3K7, TRAF6, TRAF3IP2) -> MAPK (dashed line)
35. NFkB (NFKB1, RELA) -> TH2 CYTOKINES (dashed line)
36. MAPK -> TH2 CYTOKINES (dashed line)
37. NFKB1 [nucleus] binds RELA [nucleus]

Also drawn, without a connecting line: IL17D; IL17RD; TRAF3; MAPK3; CEBPD [nucleus]

Genes and proteins (32): TRAF6, IL17RD, IKBKG, PIK3CA, MAPK1, RELA, GSK3B, SP1, NFKB1, IL17RE, IL17A, AKT1, IL17F, TRAF3IP2, JAK2, IKBKB, IL17D, STAT3, NFKBIB, IL17C, IL25, IL17RC, MAP3K7, CEBPB, IL17RA, IL17RB, MAP3K14, IL17B, CEBPD, JAK1, TRAF3, MAPK3

References:
- Gu C et al. (2013) IL-17 family: cytokines, receptors and signaling. Cytokine. PMID 24011563